Tafa1 (MGI:MGI:2443695)
GO-CAM causal activity model. Organism: Mus musculus.

Other statements:
- Tafa1 (located in extracellular region) [sequence orthology: PMID 29453251]